Organism: Homo sapiens

Complexes listed under this subunit:
1. [this subunit] x8 [PDB; PDB:7yiv, PDB:7yix, PDB:7yiw]

Subunit: ALPL